Signed pathway graph from Reactome. Organism: Homo sapiens.

APEX1 activates or gives rise to (+) TDG; OGG1; UniProt:O95243-1 MBD4; CCNO; UniProt:P29372 MPG; SMUG1; MUTYH; DNA containing an APE1-bound AP site; NTHL1
DNA containing UNG2-bound apurinic/apyrimidinic site activates or gives rise to (+) CCNO; DNA containing an APE1-bound AP site
DNA containing a TDG-bound apurinic/apyrimidinic site activates or gives rise to (+) DNA containing an APE1-bound AP site; TDG
DNA containing a hNTH1-bound apurinic/apyrimidinic site activates or gives rise to (+) DNA containing an APE1-bound AP site; NTHL1
DNA containing an MBD4-bound apurinic/apyrimidinic site activates or gives rise to (+) UniProt:O95243-1 MBD4; DNA containing an APE1-bound AP site
DNA containing an MPG-bound apurinic/apyrimidinic site activates or gives rise to (+) DNA containing an APE1-bound AP site; UniProt:P29372 MPG
DNA containing an MYH-bound apurinic/apyrimidinic site activates or gives rise to (+) MUTYH; DNA containing an APE1-bound AP site
DNA containing an hOGG1-bound apurinic/apyrimidinic site activates or gives rise to (+) DNA containing an APE1-bound AP site; OGG1
DNA containing an hSMUG1-bound apurinic/apyrimidinic site activates or gives rise to (+) SMUG1; DNA containing an APE1-bound AP site

Genes (9): APEX1, CCNO, MBD4, MPG, MUTYH, NTHL1, OGG1, SMUG1, TDG

Pathway: Displacement of DNA glycosylase by  APE1